beta-Naphthoflavone
Mesocricetus auratus, Comparative Toxicogenomics Database, MeSH D019324

Beta-Naphthoflavone binds to protein:
- AHR (PMID 17431010)
